Lipoic acid metabolism

ModelSEED model template for archaea, version 6. Each reaction is followed by the functional roles that bring it into a model.

Octanoyl-ACP + Apoprotein => H+ + ACP + Protein N6-(octanoyl)lysine (rxn07580; conditional)
ATP + Lipoate => PPi + Lipoyl-AMP (rxn07584; conditional)
  requires: Lipoate-protein ligase A
Lipoyl-AMP + Apoprotein <=> AMP + 2 H+ + Protein N6-(lipoyl)lysine (rxn07585; conditional)
ATP + (R)-Lipoic acid => PPi + Lipoyl-AMP (rxn15699; conditional)
  requires: Lipoate-protein ligase A OR Lipoate-protein ligase A type 2 OR Lipoate-protein ligase A, C-terminal 25 percent OR biotin/lipoate A/B protein ligase